MNXR153443: 2-dehydro-3-deoxy-phosphogluconate aldolase

Reaction: glyceraldehyde 3-phosphate (MNXM1372044) + pyruvate (MNXM23) = 2 H(+) (MNXM1) + 2-dehydro-3-deoxy-6-phospho-D-gluconate (MNXM649)
Mass and charge balanced.
Compounds:
- glyceraldehyde 3-phosphate (MNXM1372044; chebi:17138), C3H7O6P, charge 0, SMILES O=CC(O)COP(=O)(O)O
- pyruvate (MNXM23; chebi:15361), C3H3O3, charge -1, SMILES CC(=O)C(=O)[O-]
- H(+) (MNXM1; mnx:PROTON), H, charge 1, SMILES [H+]
- 2-dehydro-3-deoxy-6-phospho-D-gluconate (MNXM649; chebi:57569), C6H8O9P, charge -3, SMILES O=C([O-])C(=O)C[C@H](O)[C@H](O)COP(=O)([O-])[O-]
EC numbers: 4.1.2.14 (2-dehydro-3-deoxy-phosphogluconate aldolase); 4.1.2.55 (2-dehydro-3-deoxy-phosphogluconate/2-dehydro-3-deoxy-6-phosphogalactonate aldolase)

The same reaction in each source database:
- BiGG EDA (2-dehydro-3-deoxy-phosphogluconate aldolase): Glyceraldehyde 3-phosphate + Pyruvate = 2-Dehydro-3-deoxy-D-gluconate 6-phosphate
- BiGG EDA_m (3-deoxyphosphogluconate aldolase): Pyruvate + Glyceraldehyde 3-phosphate = 2-Dehydro-3-deoxy-D-gluconate 6-phosphate
